iCHOv1_DG44: Channel-type facilitator
Organism: Cricetulus griseus
1 reaction.
The model file names no subsystems; reactions are grouped by the subsystem or pathway that their identifiers have in BiGG, VMH, KEGG or MetaCyc, so a group may be only a fragment of its pathway.

1. Potassium transport out via proton antiport
   H+ [extracellular space] + Potassium [cytosol] ⇌ H+ [cytosol] + Potassium [extracellular space]
   Rhea 29470, 29467; MetaNetX MNXR100939